MNXR109359: quinolin-4(1H)-one,NADH:oxygen oxidoreductase (3-oxygenating)

Reaction: NADH (MNXM10) + H(+) (MNXM1) + quinolin-4-ol (MNXM4798) + O2 (MNXM735438) = 3-hydroxy-1H-quinolin-4-one (MNXM2153) + NAD(+) (MNXM8) + H2O (WATER)
Mass and charge balanced.
Compounds:
- NADH (MNXM10; chebi:57945), C21H27N7O14P2, charge -2, SMILES NC(=O)C1=CN([C@@H]2O[C@H](COP(=O)([O-])OP(=O)([O-])OC[C@H]3O[C@@H](N4C=NC5=C4N=CN=C5N)[C@H](O)[C@@H]3O)[C@@H](O)[C@H]2O)C=CC1
- H(+) (MNXM1; mnx:PROTON), H, charge 1, SMILES [H+]
- quinolin-4-ol (MNXM4798; chebi:15815), C9H7NO, charge 0, SMILES OC1=C2C=CC=CC2=NC=C1
- O2 (MNXM735438; chebi:15379), O2, charge 0, SMILES O=O
- 3-hydroxy-1H-quinolin-4-one (MNXM2153; chebi:16569), C9H7NO2, charge 0, SMILES O=C1C(O)=CNC2=C1C=CC=C2
- NAD(+) (MNXM8; chebi:57540), C21H26N7O14P2, charge -1, SMILES NC(=O)C1=CC=C[N+]([C@@H]2O[C@H](COP(=O)([O-])OP(=O)([O-])OC[C@H]3O[C@@H](N4C=NC5=C4N=CN=C5N)[C@H](O)[C@@H]3O)[C@@H](O)[C@H]2O)=C1
- H2O (WATER; mnx:WATER), H2O, charge 0, SMILES [H]O[H]
EC numbers: 1.14.13.62 (4-hydroxyquinoline 3-monooxygenase)

The same reaction in each source database:
- KEGG R05154 (quinolin-4(1H)-one,NADH:oxygen oxidoreductase (3-oxygenating)): 4-Hydroxyquinoline + Oxygen + NADH + H+ <=> Quinoline-3,4-diol + NAD+ + H2O
- MetaCyc 1.14.13.62-RXN: 4-quinolinol + NADH + dioxygen + H+ => quinolin-3,4-diol + NAD+ + H2O
- Rhea 19325: quinolin-4-ol + NADH + O2 + H(+) = quinoline-3,4-diol + NAD(+) + H2O
- ModelSEED rxn03494 (quinolin-4(1H)-one,NADH:oxygen oxidoreductase (3-oxygenating); 4-hydroxyquinoline 3-monooxygenase; R05154; quinolin-4(1H)-one 3-monooxygenase): NADH + O2 + H+ + Quinolin-4-ol = H2O + NAD + Quinoline-3,4-diol
